mmu-miR-155-3p
Mus musculus, miRTarBase

Content: experimentally tested microRNA to target interactions; genes are those of the organism named

Repressed targets with strong evidence (5):
- Mitf (melanogenesis associated transcription factor): qRT-PCR, Western blot; PMID 28359146
- Dnajb1 (DnaJ heat shock protein family (Hsp40) member B1): Luciferase reporter assay, qRT-PCR, Western blot; PMID 26674874
- Dnajb2 (DnaJ heat shock protein family (Hsp40) member B2): Luciferase reporter assay, qRT-PCR, Western blot; PMID 26674874
- Socs1 (suppressor of cytokine signaling 1): qRT-PCR, Western blot; PMID 28359146, 25721573
- Ces3a (carboxylesterase 3A): Luciferase reporter assay, Microarray, qRT-PCR; PMID 25799309
